Possible Homo sapiens genes, matched automatically to the figure's text: TLR4, MYD88, IL1B, VCAM1

Caption: Schematic drawing to illustrate the inhibitory effect of GPs on NF-κB and TNF-α signal pathway and inhibitory of apoptosis of endothelial and epithelial cells. GPs could inhibit the phosphorylation of NF-κB, strain the nuclear translocation of NF-κB, thus inhibiting the release of cytokines, such as TNF-α, IL-1β, IL-6 and VCAM1. GPs also help to inhibit the apoptosis of endothelial and epithelial cells induced by LPS challenge, which may play a significant role in the repairment of ALI.
Paper: Gypenosides Inhibit Inflammatory Response and Apoptosis of Endothelial and Epithelial Cells in LPS-Induced ALI: A Study Based on Bioinformatic Analysis and in vivo/vitro Experiments. Qing Tu, et al. Drug Des Devel Ther. 2021;15:289-303. PMC7846875, F10
Pathway figure: Schematic drawing to illustrate the inhibitory effect of GPs on NFKB and TNFA signal pathway and inhibitory of apoptosis of endothelial and epithelial cells
